Organism: Mus musculus

Receptors in cell-cell communication lists:
- Slc2a2 (Solute carrier family 2, facilitated glucose transporter member 2): listed by MEBOCOST; metabolite transporter
- Slc2a5 (Solute carrier family 2, facilitated glucose transporter member 5): listed by MEBOCOST; metabolite transporter
- Slc2a7 (Solute carrier family 2, facilitated glucose transporter member 7): listed by MEBOCOST; metabolite transporter
- Slc2a8 (Solute carrier family 2, facilitated glucose transporter member 8): listed by MEBOCOST; metabolite transporter

Ligand: D-Fructose